Reaction catalysed:
- H2 + NADP(+) = NADPH + H(+)
- H2 + NAD(+) = NADH + H(+)
Rhea reactions: H2 + NADP(+) = NADPH + H(+) (RHEA:18637); H2 + NAD(+) = NADH + H(+) (RHEA:24636)
Cofactors recorded on its proteins: Ni(2+) (2), Fe cation (1), [4Fe-4S] cluster (1), [3Fe-4S] cluster (1)

Swiss-Prot proteins (2 in 1 organisms):
- Pyrococcus furiosus (strain ATCC 43587 / DSM 3638 / JCM 8422 / Vc1): shyA (E7FHC4), shyD (E7FHF8)

This is EC 1.12.1.5, hydrogen dehydrogenase [NAD(P)(+)].
Class: Oxidoreductases (EC 1.-.-.-) > Acting on hydrogen as donors (EC 1.12.-.-) > With NAD(+) or NADP(+) as acceptor (EC 1.12.1.-)
Comments:
- The enzyme from the archaeon Pyrococcus furiosus is part of a heterotetrameric complex where the alpha and delta subunits function as a hydrogenase while the beta and gamma subunits function as sulfur reductase (EC 1.12.98.4).
- Different from EC 1.12.1.3.
